MNXR148019: aromatic-amino-acid:glyoxylate aminotransferase

Reaction: glycine (MNXM29) + Aromatic oxo acid (MNXM730324) = glyoxylate (MNXM69) + Aromatic amino acid (MNXM735840)
Not balanced or not checked.
EC numbers: 2.6.1.60 (aromatic-amino-acid--glyoxylate transaminase)

The same reaction in each source database:
- KEGG R03121 (aromatic-amino-acid:glyoxylate aminotransferase): Aromatic amino acid + Glyoxylate <=> Aromatic oxo acid + Glycine
